Organism: Homo sapiens
Source: CORUM
Purification: molecular sieving
Reference: PMID 9010223

Subunits (4):
- ELK1 (ETS transcription factor ELK1): ETS domain-containing protein Elk-1
- ELK4 (ETS transcription factor ELK4): ETS domain-containing protein Elk-4
- EWSR1 (EWS RNA binding protein 1): EWS-Fli1 protein
- FLI1 (Fli-1 proto-oncogene, ETS transcription factor): Friend leukemia integration 1 transcription factor

Complex: ELK1-SAP1a-EWS-FLI-FLI complex
Functions: regulation of DNA-templated transcription
